# (S)-methylmalonyl-CoA hydrolase
EC 3.1.2.17
Class: Hydrolases > Acting on ester bonds > Thioester hydrolases
Systematic name: (S)-methylmalonyl-CoA hydrolase
Also called: D-methylmalonyl-coenzyme A hydrolase

Reaction
  (S)-methylmalonyl-CoA + H2O = methylmalonate + CoA

Reactions in KEGG
  (S)-Methylmalonyl-CoA + H2O <=> Methylmalonate + CoA (R02764)

Substrates
  (S)-methylmalonyl-CoA; H2O

Products
  methylmalonate; CoA

Pathways
  Valine, leucine and isoleucine degradation (map00280)
  Propanoate metabolism (map00640)
  Metabolic pathways (map01100)

History
  EC 3.1.2.17 created 1989

References
  Kovachy RJ et al. Recognition, isolation, and characterization of rat liver D-methylmalonyl coenzyme A hydrolase. J Biol Chem 258:11415-21 (1983) PMID:6885824
